Organism: Homo sapiens

Ligands in cell-cell communication lists:
1. RSPO4 (R-spondin-4): listed by Cellinker (via LIANA), ICELLNET (via LIANA), LIANA consensus

Receptor: LGR5+LRP6